Organism: Mus musculus
Source: MouseCyc (gene list; steps from MetaCyc)

Steps:
1. adenosine + phosphate <=> adenine + α-D-ribose-1-phosphate (EC 2.4.2.1)
2. adenine + 5-phospho-α-D-ribose 1-diphosphate => AMP + diphosphate (EC 2.4.2.7)

Genes (14): Ada, Adad1, Adarb1, Adad2, Adss, Adss1, Adsl, Aprt, Impdh1, Impdh2, Pnp, Pnp2, Hprt1, Gda

The pathway described above is: salvage pathways of purine nucleosides I

Identifier: P121-PWY
Synonyms: purine salvage; salvage pathway of adenosine nucleosides; adenosine nucleosides salvage I
Pathway class: Adenine and Adenosine Salvage
Part of: superpathway of purine nucleotide salvage
Linked pathways: adenosine -> adenosine nucleotides degradation II
Expected taxonomic range: Opisthokonta; Bacteria; Archaea
References: PMID 412851

Summary (from the reference record of this pathway):
Adenosine nucleotides can be synthesized de novo. In that route AMP (AMP) is synthesized via IMP (IMP) and adenylo-succinate, which is converted to AMP by the action of adenylosuccinate lyase (see superpathway of adenosine nucleotides de novo biosynthesis II). Note that the free base adenine or the ribonucleoside adenosine are not produced via the de novo pathway.

Many organisms can also recycle adenosine nucleotides by a combination of degradation and salvage pathways. The degradation pathways are responsible for the conversion of the nucleotides to the nucleoside ( adenosine) and free base form ( adenine), and further degradation to compounds that can be catabolized to basic building blocks (for example, see adenosine nucleotides degradation II).

However, both adenosine and adenine can be salvaged by certain enzymes, and be converted back to nucleotide form.

The enzyme purine phosphorylase (DeoD) (EC 2.4.2.1) cleaves adenosine to adenine and α-D-ribose-1-phosphate, while a second enzyme, such as adenine phosphoribosyltransferase, can utilize 5-phospho-α-D-ribose 1-diphosphate to convert the free base to the mononucleotide AMP.

Other routes from adenosine to AMP are described in adenine and adenosine salvage II and adenine and adenosine salvage VI.

Either of these routes enables the organism to salvage the degradation products of adenosine nucleotides, and recycle them back to nucleotide form.
